Sialic Acid Storage Disease, Finnish Type (disorder)
Organism: Homo sapiens
Source: DisGeNet, disease

Members (2):
1. GNE, SLC17A5